An enzyme class
Reactions measured:
- 3 O2 + 3 Reduced acceptor + Heme <-> 3 H2O + Fe2+ + Carbon monoxide + 3 Acceptor + Biliverdin
- 3 O2 + FADH2 + Hemoglobin <-> 3 H2O + FAD + Fe2+ + Carbon monoxide + Biliverdin + Globin
- 3 NADPH + 3 O2 + Heme <-> 3 H2O + 3 NADP+ + Fe2+ + Carbon monoxide + Biliverdin
- 3 NADPH + 3 O2 + Heme c <-> 3 H2O + 3 NADP+ + Fe2+ + Carbon monoxide + Biliverdin c
- 3 NADPH + 3 O2 + Hematoheme <-> 3 H2O + 3 NADP+ + Fe2+ + Carbon monoxide + Hematobiliverdin
- 3 NADPH + 3 O2 + Hematin <-> 3 H2O + 3 NADP+ + Fe2+ + Carbon monoxide + Biliverdin
- 3 NADH + 3 O2 + Heme <-> 3 NAD+ + 3 H2O + Fe2+ + Carbon monoxide + Biliverdin

EC 1.14.14.18, heme oxygenase (SABIO-RK enzyme)
Other names: heme,hydrogen-donor:oxygen oxidoreductase (alpha-methene-oxidizing, hydroxylating); ORP33 proteins; haem oxygenase; heme oxygenase (decyclizing); heme oxidase; haem oxidase
Class: Oxidoreductases > Acting on paired donors with incorporation of molecular oxygen > With reduced flavin or flavoprotein as one donor, and incorporation of one atom of oxygen